irofulven
Homo sapiens, Comparative Toxicogenomics Database, MeSH C102714

Irofulven results in decreased activity of protein:
- GSR (PMID 19668867)

Interactions in context:
- ERCC6 mutant form results in increased susceptibility to irofulven (PMID 28076683)

Effects on cell and tissue processes:
- 1,2-dithiol-3-thione promotes the reaction [irofulven results in decreased cell population proliferation], in HT29 Cells (PMID 25179160)
- irofulven results in decreased cell population proliferation, in HT29 Cells (PMID 25179160)
